Glucocorticoid biosynthesis in Felis catus (Cat) (Felis silvestris catus)

Class: Steroid biosynthesis

Member: Steroid 17-alpha-hydroxylase/17,20 lyase, gene CYP17A1, UniProt Q9GMC8, EC 1.14.14.19, 1.14.14.32
  a C21-steroid + reduced [NADPH--hemoprotein reductase] + O2 => a 17alpha-hydroxy-C21-steroid + oxidized [NADPH--hemoprotein reductase] + H2O + H(+) [RHEA:65760]
  progesterone + reduced [NADPH--hemoprotein reductase] + O2 => 17alpha-hydroxyprogesterone + oxidized [NADPH--hemoprotein reductase] + H2O + H(+) [RHEA:46308]
  pregnenolone + reduced [NADPH--hemoprotein reductase] + O2 => 17alpha-hydroxypregnenolone + oxidized [NADPH--hemoprotein reductase] + H2O + H(+) [RHEA:50236]
  17alpha-hydroxyprogesterone + reduced [NADPH--hemoprotein reductase] + O2 => androst-4-ene-3,17-dione + acetate + oxidized [NADPH--hemoprotein reductase] + H2O + 2 H(+) [RHEA:14753]
  17alpha-hydroxyprogesterone + reduced [NADPH--hemoprotein reductase] + O2 => 16alpha,17alpha-dihydroxyprogesterone + oxidized [NADPH--hemoprotein reductase] + H2O + H(+) [RHEA:53216]
  16alpha,17alpha-dihydroxyprogesterone + reduced [NADPH--hemoprotein reductase] + O2 => 6beta,16alpha,17alpha-trihydroxyprogesterone + oxidized [NADPH--hemoprotein reductase] + H2O + H(+) [RHEA:53220]
  17alpha-hydroxypregnenolone + reduced [NADPH--hemoprotein reductase] + O2 => 3beta-hydroxyandrost-5-en-17-one + acetate + oxidized [NADPH--hemoprotein reductase] + H2O + 2 H(+) [RHEA:50244]
  16alpha,17alpha-dihydroxypregnenolone + reduced [NADPH--hemoprotein reductase] + O2 => 3beta,16alpha-dihydroxy-androst-5-en-17-one + acetate + oxidized [NADPH--hemoprotein reductase] + H2O + 2 H(+) [RHEA:53224]
  3beta-hydroxyandrost-5-en-17-one + reduced [NADPH--hemoprotein reductase] + O2 => 3beta,16alpha-dihydroxy-androst-5-en-17-one + oxidized [NADPH--hemoprotein reductase] + H2O + H(+) [RHEA:47220]
  androst-4-ene-3,17-dione + reduced [NADPH--hemoprotein reductase] + O2 => 16alpha-hydroxyandrost-4-ene-3,17-dione + oxidized [NADPH--hemoprotein reductase] + H2O + H(+) [RHEA:53228]
  Cofactors: heme
  Regulation: Regulated predominantly by intracellular cAMP levels. The 17,20-lyase activity is stimulated by cytochrome b5, which acts as an allosteric effector increasing the Vmax of the lyase activity.
  Location: Endoplasmic reticulum membrane. Microsome membrane
  Evidence for the pathway: by similarity
